Pathway: gluconeogenesis
Organism: Roseobacter denitrificans (strain ATCC 33942 / OCh 114) (Erythrobacter sp. (strain OCh 114)) (Roseobacter denitrificans)

Class: Carbohydrate biosynthesis

Member: Phosphoenolpyruvate carboxykinase (ATP), gene pckA (RD1_1376), UniProt Q16AH6, EC 4.1.1.49
  oxaloacetate + ATP = phosphoenolpyruvate + ADP + CO2 [RHEA:18617]
  Cofactors: Mn(2+)
  Location: Cytoplasm
  Evidence for the pathway: by sequence model
Member: Glucose-6-phosphate isomerase, gene pgi (RD1_2720), UniProt Q165T7, EC 5.3.1.9
  alpha-D-glucose 6-phosphate = beta-D-fructose 6-phosphate [RHEA:11816]
  Location: Cytoplasm
  Function: Catalyzes the reversible isomerization of glucose-6-phosphate to fructose-6-phosphate.
  Evidence for the pathway: by sequence model
